# Aminophylline (USP/INN)
KEGG drug D00227
Also called: Somophyllin (TN); Theophylline ethylenediamine (TN)

Properties
Formula: (C7H8N4O2)2. C2H8N2
Exact mass: 420.1982
Mol weight: 420.43

Efficacy
Bronchodilator, Cardiotonic, Phosphodiesterase inhibitor

Pathways of the targets
Calcium signaling pathway (hsa04020)
cGMP-PKG signaling pathway (hsa04022)
cAMP signaling pathway (hsa04024)
Neuroactive ligand-receptor interaction (hsa04080)
Vascular smooth muscle contraction (hsa04270)

Metabolism
Enzyme: CYP1A2

Class
Respiratory system agent
DG01616  Xanthine derivative
DG01609  Xanthine-type bronchodilator
Metabolizing enzyme substrate
DG01892  CYP1A2 substrate

Classification
Anatomical Therapeutic Chemical (ATC) classification > R RESPIRATORY SYSTEM > R03 DRUGS FOR OBSTRUCTIVE AIRWAY DISEASES > R03D OTHER SYSTEMIC DRUGS FOR OBSTRUCTIVE AIRWAY DISEASES > R03DA Xanthines > R03DA05 Aminophylline
Classification of Japanese OTC drugs > Agents for circulatory system and blood > 25 Other drugs for circulatory system and blood
Risk category of Japanese OTC drugs > First-class OTC drugs > Inorganic and organic chemicals > Aminophylline
Drug groups > Respiratory system agent > DG01616  Xanthine derivative > DG01609  Xanthine-type bronchodilator > DG01062  Aminophylline
Drug groups > Metabolizing enzyme substrate > DG01892  CYP1A2 substrate > DG01062  Aminophylline
Target-based classification of drugs > G Protein-coupled receptors > Rhodopsin family > Adenosine > ADORA1
Target-based classification of drugs > G Protein-coupled receptors > Rhodopsin family > Adenosine > ADORA2B
Target-based classification of drugs > Enzymes > Hydrolases (EC3) > Phosphodiesterases > PDE
Drug metabolizing enzymes and transporters [br08309.html] > Drug metabolizing enzymes

Comment
Xanthine derivative
ATC code: R03DA05
Chemical structure group: DG01062
Product (DG01062): D05429<JP> D11630<US>

Cross-references
CAS: 317-34-0
PubChem: 7847294
ChEBI: 2659
LigandBox: D00227
J-GLOBAL: J349.638D
